Reaction class: C1a-C1b:*-S4a:C1c-C1c
KEGG reaction class RC00399 (atom-type changes at the reaction centre, the different atoms and the matched atoms)

[Substrate-product pairs]
L-Alanine / 3-Sulfino-L-alanine

[Reactions]
3-Sulfino-L-alanine <=> L-Alanine + Sulfur dioxide (R00863)

[Pathways]
Cysteine and methionine metabolism (rn00270)

[Orthologs]
aspartate 4-decarboxylase [EC:4.1.1.12] (K09758)
